MNXR104004: Retinol isomerase (13-cis)

Reaction: all-trans-retinol (MNXM1363773) = 13-cis-retinol (MNXM1363774)
Mass and charge balanced.
Compounds:
- all-trans-retinol (MNXM1363773; chebi:17336), C20H30O, charge 0, SMILES CC1=C(/C=C/C(C)=C/C=C/C(C)=C/CO)C(C)(C)CCC1
- 13-cis-retinol (MNXM1363774; chebi:45479), C20H30O, charge 0, SMILES CC1=C(/C=C/C(C)=C/C=C/C(C)=C\CO)C(C)(C)CCC1

The same reaction in each source database:
- BiGG RETI3 (Retinol isomerase (13-cis)): Cis-13-retinol = All-trans-Retinol
- Rhea 55352: all-trans-retinol = 13-cis-retinol
- VMH RETI3: retinol => 13-cis-retinol
